MRI Spectrum of Brain Involvement in Sphingosine-1-Phosphate Lyase Insufficiency Syndrome
MRI Spectrum of Brain Involvement in Sphingosine-1-Phosphate Lyase Insufficiency Syndrome. K.W. Martin, et al. AJNR Am J Neuroradiol. 2020 Oct;41(10):1943-1948. PMC7661081, F1

Sphingolipid metabolic pathway. Sphingolipid biosynthesis leads to the formation of ceramide, the main building block of complex sphingolipids. Ceramide is degraded to sphingosine. Sphingosine is phosphorylated by sphingosine kinases, leading to formation of S1P, which has intracellular activities and also serves as a ligand for S1P receptors (S1PR1–5). S1P can be dephosphorylated by specific and nonspecific lipid phosphatases, regenerating sphingosine. Alternatively, S1P can be irreversibly degraded by sphingosine-1-phosphate lyase (S1P lyase), which controls the sole exit point of sphingolipid metabolism. S1P catabolism by sphingosine-1-phosphate lyase results in formation of hexadecenal and ethanolamine phosphate. CoA indicates coenzyme A.

Candidate Homo sapiens genes, from OCR of the figure and alias matching: S1PR5, S1PR1, S1PR3, S1PR4, S1PR2
